enolase (Enolase, eno, UniProt P0A6P9)

Organism: Escherichia coli K-12
EC: 4.2.1.11
Copies in the complex: 2

Function:
Involved in magnesium ion binding. Catalyzes the reversible conversion of 2- phosphoglycerate into phosphoenolpyruvate. It is essential for the degradation of carbohydrates via glycolysis. It is also a component of the RNA degradosome, a multi-enzyme complex involved in RNA processing and messenger RNA degradation. Its interaction with RNase E is important for the turnover of mRNA, in particular on transcripts encoding enzymes of energy-generating metabolic routes. Its presence in the degradosome is required for the response to excess phosphosugar. May play a regulatory role in the degradation of specific RNAs, such as ptsG mRNA, therefore linking cellular metabolic status with post-translational gene regulation.

Reactions catalysed:
2-Phospho-D-glyceric acid => Phosphoenolpyruvic acid + Water
Phosphoenolpyruvic acid => Water + 2-Phosphoglyceric acid
2-Phosphoglyceric acid <=> Water + Phosphoenolpyruvic acid